Pathway: L-arabinose degradation via L-ribulose
Organism: Shigella dysenteriae serotype 1 (strain Sd197)

Class: Carbohydrate degradation

Sub-pathway: D-xylulose 5-phosphate from L-arabinose (bacterial route)
Step 1 of 3: L-arabinose isomerase, gene araA (SDY_0089), UniProt Q32K31, EC 5.3.1.4
  beta-L-arabinopyranose = L-ribulose [RHEA:14821]
  Cofactors: Mn(2+)
  Function: Catalyzes the conversion of L-arabinose to L-ribulose.
  Evidence for the pathway: by sequence model
Step 2 of 3: Ribulokinase, gene araB (SDY_0090), UniProt Q32K30, EC 2.7.1.16
  D-ribulose + ATP = D-ribulose 5-phosphate + ADP + H(+) [RHEA:17601]
  L-ribulose + ATP = L-ribulose 5-phosphate + ADP + H(+) [RHEA:22072]
  Evidence for the pathway: by sequence model
